O-phosphoseryl-tRNA(Sec) selenium transferase (SEPSECS, UniProt Q9HD40)

Organism: Homo sapiens
EC: 2.9.1.2

Function:
Converts O-phosphoseryl-tRNA(Sec) to selenocysteinyl-tRNA(Sec) required for selenoprotein biosynthesis.

Reactions catalysed:
Phosphoroselenoic acid  => L-Selenocysteinyl-tRNA(Sec)
O-Phosphoseryl-tRNA(Sec) => L-Selenocysteinyl-tRNA(Sec)